Vitamin D in Homo sapiens
Subsystem of RECON1, a genome-scale metabolic model of Homo sapiens. It holds 14 reactions and 3 genes.

1. Previtamin D3 formation
   Cholesta-5,7-dien-3beta-ol <=> Previtamin D3  (cytosol)

2. Lumisterol 3 formation
   Previtamin D3 <=> Lumisterol 3  (cytosol)

3. Vitamin D3 formation
   Previtamin D3 <=> Calciol; (+)-Vitamin D3  (cytosol)

4. Tachysterol 3 formation
   Previtamin D3 <=> Tachysterol 3  (cytosol)

5. Vitamin D-25-hydroxylase (D2)
   H+ + NADPH + O2 + Vitamin D2; ergocalciferol => 25-Hydroxyvitamin D2 + H2O + NADP+  (mitochondria)
   Genes: CYP27A1

6. 1-alpha-Vitamin D-25-hydroxylase (D2)
   25-Hydroxyvitamin D2 + H+ + NADPH + O2 => 1-alpha,25-Dihydroxyvitamin D2 + H2O + NADP+  (mitochondria)
   Genes: CYP27B1

7. 1-alpha,24R,25-Vitamin D-hydroxylase (D2)
   1-alpha,25-Dihydroxyvitamin D2 + H+ + NADPH + O2 => 1-alpha,24R,25-Trihydroxyvitamin D2 + H2O + NADP+  (mitochondria)

8. 24R-Vitamin D-25-hydroxylase (D2)
   25-Hydroxyvitamin D2 + H+ + NADPH + O2 => 24R,25-Dihyoxyvitamin D2 + H2O + NADP+  (mitochondria)
   Genes: CYP24A1

9. 1-alpha-Vitamin D-24,25-hydroxylase (D2)
   24R,25-Dihyoxyvitamin D2 + H+ + NADPH + O2 => 1-alpha,24R,25-Trihydroxyvitamin D2 + H2O + NADP+  (mitochondria)

10. Vitamin D-25-hydroxylase (D3), EC 1.14.13.159
   H+ + NADPH + O2 + Calciol; (+)-Vitamin D3 => 25-Hydroxyvitamin D3 + H2O + NADP+  (mitochondria)
   Genes: CYP27A1

11. 1-alpha-Vitamin D-25-hydroxylase (D3)
   25-Hydroxyvitamin D3 + H+ + NADPH + O2 => 1-alpha,25-Dihydroxyvitamin D3 + H2O + NADP+  (mitochondria)
   Genes: CYP27B1

12. 1-alpha,24R,25-Vitamin D-hydroxylase (D3)
   1-alpha,25-Dihydroxyvitamin D3 + H+ + NADPH + O2 => 1-alpha,24R,25-Trihydroxyvitamin D3 + H2O + NADP+  (mitochondria)

13. 24R-Vitamin D-25-hydroxylase (D3), EC 1.14.13.126
   25-Hydroxyvitamin D3 + H+ + NADPH + O2 => 24R,25-Dihydroxyvitamin D3 + H2O + NADP+  (mitochondria)
   Genes: CYP24A1

14. 1-alpha-Vitamin D-24,25-hydroxylase (D3)
   24R,25-Dihydroxyvitamin D3 + H+ + NADPH + O2 => 1-alpha,24R,25-Trihydroxyvitamin D3 + H2O + NADP+  (mitochondria)